Pathway: 1,4-dihydroxy-2-naphthoate biosynthesis
Organism: Bacillus subtilis (strain 168)

Class: Quinol/quinone metabolism

Sub-pathway: 1,4-dihydroxy-2-naphthoate from chorismate
Step 1 of 7: Isochorismate synthase MenF, gene menF (BSU30830), UniProt P23973, EC 5.4.4.2
  chorismate = isochorismate [RHEA:18985]
  Cofactors: Mg(2+)
  Function: Catalyzes the conversion of chorismate to isochorismate.
  Evidence for the pathway: by sequence model
Step 2 of 7: 2-succinyl-5-enolpyruvyl-6-hydroxy-3-cyclohexene-1-carboxylate synthase, gene menD (BSU30820), UniProt P23970, EC 2.2.1.9
  isochorismate + 2-oxoglutarate + H(+) = 5-enolpyruvoyl-6-hydroxy-2-succinyl-cyclohex-3-ene-1-carboxylate + CO2 [RHEA:25593]
  Cofactors: Mg(2+), Mn(2+), thiamine diphosphate
  Function: Catalyzes the thiamine diphosphate-dependent decarboxylation of 2-oxoglutarate and the subsequent addition of the resulting succinic semialdehyde-thiamine pyrophosphate anion to isochorismate to yield 2-succinyl-5-enolpyruvyl-6-hydroxy-3-cyclohexene-1-carboxylate (SEPHCHC).
  Evidence for the pathway: by sequence model
Step 3 of 7: Putative 2-succinyl-6-hydroxy-2,4-cyclohexadiene-1-carboxylate synthase, gene menH (BSU30810), UniProt P23974, EC 4.2.99.20
  5-enolpyruvoyl-6-hydroxy-2-succinyl-cyclohex-3-ene-1-carboxylate = (1R,6R)-6-hydroxy-2-succinyl-cyclohexa-2,4-diene-1-carboxylate + pyruvate [RHEA:25597]
  Evidence for the pathway: by sequence model
Step 4 of 7: o-succinylbenzoate synthase, gene menC (BSU30780), UniProt O34514, EC 4.2.1.113
  (1R,6R)-6-hydroxy-2-succinyl-cyclohexa-2,4-diene-1-carboxylate = 2-succinylbenzoate + H2O [RHEA:10196] PMID:10194342
  Cofactors: a divalent metal cation
  Evidence for the pathway: by similarity
Step 5 of 7: 2-succinylbenzoate--CoA ligase, gene menE (BSU30790), UniProt P23971, EC 6.2.1.26
  2-succinylbenzoate + ATP + CoA = 2-succinylbenzoyl-CoA + AMP + diphosphate [RHEA:17009] PMID:26276389, PMID:27933791, PMID:28559280
  Regulation: Acetylation at Lys-471 by AcuA may inhibit activity (PubMed:39422507). Deacetylation by SIR2-homolog deacetylase probably reactivates the enzyme activity (PubMed:39422507).
  Function: Converts 2-succinylbenzoate (OSB) to 2-succinylbenzoyl-CoA (OSB-CoA) (PubMed:26276389, PubMed:27933791, PubMed:28559280). The reaction proceeds in two steps; in the first adenylation step, OSB reacts with Mg(2+)-ATP to form the adenylate intermediate, OSB-AMP, which, after the release of diphosphate, reacts with CoA in the second thioesterification step to form OSB-CoA and AMP (PubMed:26276389, PubMed:27933791, PubMed:28559280). May play a critical role in cell growth (PubMed:39422507).
  Evidence for the pathway: by sequence model
Step 6 of 7: 1,4-dihydroxy-2-naphthoyl-CoA synthase, gene menB (BSU30800), UniProt P23966, EC 4.1.3.36
  2-succinylbenzoyl-CoA + H(+) = 1,4-dihydroxy-2-naphthoyl-CoA + H2O [RHEA:26562] PMID:20643650
  Cofactors: hydrogencarbonate
  Function: Converts o-succinylbenzoyl-CoA (OSB-CoA) to 1,4-dihydroxy-2-naphthoyl-CoA (DHNA-CoA).
  Evidence for the pathway: by sequence model
